MNXR193383: reaction in the MetaNetX namespace

Reaction: (16R)-ent-kauran-16,19-diol (MNXM1132440) = ent-16alpha-hydroxy-kauran-19-oic acid (MNXM746362)
Not balanced or not checked.
Compounds:
- (16R)-ent-kauran-16,19-diol (MNXM1132440; metacycM:CPD-23583), C20H34O2, charge 0, SMILES C[C@@]1(CO)CCC[C@]2(C)[C@@H]1CC[C@@]13C[C@@H](CC[C@H]12)[C@](C)(O)C3
- ent-16alpha-hydroxy-kauran-19-oic acid (MNXM746362; chebi:141148), C20H32O3, charge 0, SMILES C[C@@]12CCC[C@@](C)(C(=O)O)[C@H]1CC[C@@]13C[C@@H](CC[C@H]12)[C@](C)(O)C3

The same reaction in each source database:
- MetaCyc RXN-21748: (16R)-ent-kauran-16,19-diol => (16R)-hydroxy-ent-kauran-19-oate
